Organism: Canis lupus familiaris
Source: CORUM 5.0

Subunits:
- CD2AP
- CDH3
- CTNND1
- NPHS1

Complex: CD2AP-CDH3-CTNND1-NPHS1 complex